# ZPR1
Organism: Homo sapiens
Identifier: O75312
Protein name: Zinc finger protein ZPR1

Regulation collected from pathway and interaction resources:
1. EGFR (Epidermal growth factor receptor) acts on ZPR1 [HPRD, PhosphoPoint; PMID 10938113, 8650580]
2. E2F4 (Transcription factor E2F4) regulates transcription of ZPR1 [HTRIdb; PMID 17531812]
3. Binding partners, no direction known: AKR1C2 [Cui2007, Wang]; CDK5RAP2 [HPRD, SPIKE; PMID 16169070]; EEF1A1 [BioGRID, Cui2007, HINT, HPRD, NetPath, SPIKE, Wang; PMID 9852145, 33961781, 16189514, 8650580]; GAB2 [Cui2007, Wang]; TRAF1 [Cui2007, Wang]; TRAF2 [Cui2007, Wang]

Intercellular roles and location: intracellular